Dolichyl-phosphate-mannose--protein mannosyltransferase 2 (PMT2, YAL023C, UniProt P31382)

Organism: Saccharomyces cerevisiae S288C
EC: 2.4.1.109
Location: Endoplasmic reticulum membrane; Multi-pass membrane protein
General function: Involved in mannosyltransferase activity
Specific function: Transfers mannose from Dol-P-mannose to Ser or Thr residues on proteins. Seems to be active on chitinase

Metabolites:
dolichyl D-mannosyl phosphate

Gene Ontology:
Component: cell part; membrane
Function: transferase activity, transferring glycosyl groups; transferase activity, transferring hexosyl groups; mannosyltransferase activity; catalytic activity; transferase activity
Process: metabolic process; macromolecule metabolic process; macromolecule modification; protein modification process; protein amino acid glycosylation; protein amino acid O-linked glycosylation

References:
PMID 8458570, PMID 7731988, PMID 7852348, PMID 8918452, PMID 14562106, PMID 16847258, PMID 18407956